A biochemical reaction

## Equation
Acyl-CoA + 1-Alkyl-2-acetyl-sn-glycerol <=> CoA + 1-O-Alkyl-2-acetyl-3-acyl-sn-glycerol

## Compounds
- CoA (C00010, C21H36N7O16P3S)
- Acyl-CoA (C00040, C22H35N7O17P3SR)
- 1-Alkyl-2-acetyl-sn-glycerol (C03820, C5H9O4R)
- 1-O-Alkyl-2-acetyl-3-acyl-sn-glycerol (C04361, C6H8O5R2)

## Substrate-product pairs
- CoA / Acyl-CoA (RC00004)
- 1-Alkyl-2-acetyl-sn-glycerol / 1-O-Alkyl-2-acetyl-3-acyl-sn-glycerol (RC00041)

## Pathways
- Ether lipid metabolism (map00565)

This reaction is acyl-CoA:1-O-alkyl-2-acetyl-sn-glycerol O-acyltransferase.
KEGG reaction R04363

## Enzymes
- 1-alkyl-2-acetylglycerol O-acyltransferase (EC 2.3.1.125)

## Cross-references
- RHEA: 21999
